Ganglioside GM1b(NeuGc)(t18:0)

SwissLipids class SLM:000758533.
Synonyms: alpha-N-glycoloylneuraminosyl-(2->3)-beta-D-galactosyl-(1->3)-N-acetyl-beta-D-galactosaminyl-(1->4)-beta-D-galactosyl-(1->4)-beta-D-glucosyl-(1<->1')-ceramide(t18:0)(1-)
Parent class: alpha-N-glycoloylneuraminosyl-(2->3)-beta-D-galactosyl-(1->3)-N-acetyl-beta-D-galactosaminyl-(1->4)-beta-D-galactosyl-(1->4)-beta-D-glucosyl-(11')-ceramide(1-)
Formula: C56H97N3O33R
SMILES: O[C@H]1[C@H]([C@H](O[C@H]([C@@H]1O)O[C@@H]2[C@H](O[C@@H](OC[C@@H]([C@@H]([C@@H](CCCCCCCCCCCCCC)O)O)NC(*)=O)[C@@H]([C@H]2O)O)CO)CO)O[C@H]3[C@@H]([C@H]([C@@H](O)[C@H](O3)CO)O[C@H]4[C@@H]([C@@H](O[C@]5(O[C@]([C@@H]([C@H](C5)O)NC(CO)=O)([C@@H]([C@H](O)CO)O)[H])C([O-])=O)[C@H]([C@H](O4)CO)O)O)NC(C)=O
ChEBI: CHEBI:141974
Lipid structures in the class: 85